The Arsenite-Antimonite (ArsAB) Efflux Family (TC 3.A.4)
========================================================

Transporter Classification Database family. Class 3: Primary Active Transporters; subclass 3.A: P-P-bond-hydrolysis-driven transporters. Superfamily: ArsA ATPase (ArsA) Superfamily.

The arsenite resistance (Ars) efflux pumps of bacteria consist either of two proteins (ArsB, the integral membrane constituent with twelve transmembrane spanners, and ArsA, the ATP-hydrolyzing, transport energizing subunit, as for the chromosomally-encoded E. coli system), or of one protein (the ArsB integral membrane protein of the plasmid-encoded Staphylococcus system). ArsA proteins have two ATP binding domains and probably arose by a tandem gene duplication event. ArsB proteins all possess twelve transmembrane spanners and may also have arisen by a tandem gene duplication event. Structurally, the Ars pumps superficially resemble ABC-type efflux pumps, but there is no significant sequence similarity between the Ars and ABC pumps. When only ArsB is present, the system operates by a pmf-dependent mechanism, and consequently belongs in TC subclass 2.A (the ArsB family; TC#2.A.45). When ArsA is also present, ATP hydrolysis drives efflux, and consequently the system belongs in TC subclass 3.A. ArsB therefore appears twice in the TC system but ArsA appears only once. These pumps actively expel both arsenite and antimonite.

In the E. coli ArsAB transporter, both ArsA and ArsB recognize and bind their anionic substrates. A model has been proposed in which ArsA alternates between two virtually exclusive conformations (Walmsley et al., 2001). In one, (ArsA1) the A1 site is closed but the A2 site is open, but in the other (ArsA2) the opposite is true. Antimonite [Sb(III)] sequesters ArsA in the ArsA1 conformation which catalyzes ATP hydrolysis at A2 to drive ArsA between conformations that have high (nucleotide-bound ArsA) and low (nucleotide-free ArsA) affinity for antimonite. It is proposed that ArsA uses this process to sequester Sb(III) and eject it into the ArsB channel (Walmsley et al., 2001).

Homologues of ArsB are found in Gram-negative and Gram-positive bacteria as well as cyanobacteria, and several paralogues are sometimes found in a single organism. Homologues are also found in archaea and eukarya. Among the distant homologues found in eukaryotes are members of the DASS family (TC #2.47) including the rat renal Na+:sulfate cotransporter (spQ07782) and the human renal Na+:dicarboxylate cotransporter (gbU26209). The ArsB proteins may therefore be members of a superfamily (called the IT (ion transporter) superfamily) that includes this DASS family (Rabus et al., 1999). However, ArsB has uniquely gained the ability to function in conjunction with ArsA in order to couple ATP hydrolysis to anion efflux. Additional distant homologues of ArsB proteins may include members of the NhaB (TC #2.A.34) and NhaC (TC #2.A.35) Na+:H+ antiporter families.

At the interface of these two halves are two nucleotide-binding domains and a metalloid-binding domain (Ruan et al., 2008). Cys-113 and Cys-422 have been shown to form a high-affinity metalloid binding site. The crystal structure of ArsA shows two other bound metalloid atoms, one liganded to Cys-172 and His-453, and the other liganded to His-148 and Ser-420. There is only a single high-affinity metalloid binding site in ArsA. Cys-172 controls the affinity of this site for metalloid and hence the efficiency of metalloactivation of the ArsAB efflux pump (Ruan et al., 2008).

Many ars operons contain only three genes, arsRBC, but five-gene ars operons have two additional genes, arsD and arsA. These two genes are usually adjacent to each other. ArsA from Escherichia coli plasmid R773 is an ATPase that is the catalytic subunit of the ArsAB As(III) extrusion pump while ArsD (AAA93060; 120aas) is an arsenic chaperone to the ArsAB pump, transferring the trivalent metalloids As(III) and Sb(III) to the ArsA subunit of the pump. This increases the affinity of ArsA for As(III), resulting in increased rates of extrusion and increased resistance to arsenite. ArsD residues: Cys12, Cys13 and Cys18 are required for delivery of As(III) to and activation of the ArsAB pump (Lin et al, 2007).

ArsA homologues are found in bacteria, archaea and eukarya (both animals and plants), but there are far fewer of them in the databases than ArsB proteins, suggesting that many ArsB homologues function by a pmf-dependent mechanism. ArsA proteins are homologous to nitrogenase iron (NifH) proteins of bacteria and protochlorophyllide reductase iron sulfur ATP-binding proteins of cyanobacteria, algae and plants.

The overall reaction catalyzed by ArsB-ArsA is:

Arsenite or Antimonite (in) + ATP Æ Arsenite or Antimonite (out) + ADP + Pi.